MIBiG BGC0000931: trichothecene

Organism: Fusarium graminearum (NCBI taxon 5518)
Biosynthetic class: other
Locus: AF336366.2
Annotation: completeness unknown, quality questionable, entry retired (Duplicate of BGC0000930).

Compounds
- trichothecene: C24H34O9, 466.2203 Da; SMILES CC1=CC2C(C[C@@H]1OC(=O)CC(C)C)(C3([C@@H]([C@H](C(C34CO4)O2)O)OC(=O)C)C)COC(=O)C; database ids pubchem:30552

References: PMID 11425709, PMID 11976083

See also: BGC0000930